Organism: Lactobacillus reuteri JCM 1112
Source: RegPrecise 3
Regulator type: Transcription factor
Size: 1 genes in 1 operons
Method: comparative genomics reconstruction; positions are relative to the first gene's start codon

Regulated operons:
Operon gntK
  Site: AGGTGTAACGATAAACTA at -54 (score 6)
  gntK (LAR_0810): Gluconokinase (EC 2.7.1.12)

Regulon: GntR2 regulon
Biological process: Gluconate utilization
Effector: Gluconate
Regulator family: LacI
Regulator locus tag: LAR_0764
Regulog: GntR2 - Lactobacillaceae
